gas8 (ZFIN:ZDB-GENE-030131-1980)
GO-CAM causal activity model. Organism: Danio rerio.

Annotated activities:
- drc4 acts causally upstream of or within positive regulation of smoothened signaling pathway [mutant phenotype: PMID 21659505]
- drc4 acts causally upstream of or within muscle cell development [genetic interaction: PMID 21659505]